Caption: An overview of cluster-situated regulatory control of formicamycin biosynthesis by ForJ (repressor), ForGF (activator), and ForZ (export). Under reducing conditions, ForJ is bound as a dimer to multiple biosynthetic promoters, providing weak repression of the pathway. ForZ is bound to the divergent pforZ-AA promoters, repressing expression of the export pump. The kinase ForG senses an unknown intracellular signal and phosphorylates the response regulator, ForF. Once phosphorylated, ForF binds a consensus sequence in the divergent pforHI-GF promoters to activate formicamycin biosynthesis. Once formicamycins begin to accumulate, ForZ repression of forAA is lifted, allowing for the compounds to be exported from the cell. Increased formicamycin biosynthesis results in the accumulation of hypochlorous acid (HOCl) and peroxy species. Oxidation of a cysteine residue in ForJ results in inter-dimer disulfide bonds forming, resulting in the formation of a dimer of dimers that represses more strongly. Together, these regulators ensure formicamycin biosynthesis and export occur at an optimal rate
Paper: Redox control of antibiotic biosynthesis. Rebecca Devine, et al. mBio. 2025 Sep;16(9). PMC12421854, F10
Pathway figure: An overview of cluster-situated regulatory control of formicamycin biosynthesis by ForJ (repressor), ForGF (activator), and ForZ (export)
